UMP biosynthesis via de novo pathway in Brucella anthropi (strain ATCC 49188 / DSM 6882 / CCUG 24695 / JCM 21032 / LMG 3331 / NBRC 15819 / NCTC 12168 / Alc 37) (Ochrobactrum anthropi)

Class: Pyrimidine metabolism

Sub-pathway: (S)-dihydroorotate from bicarbonate
Step 1 of 3: Carbamoyl phosphate synthase small chain, gene carA (Oant_1683), UniProt A6WZJ5, EC 6.3.5.5
  hydrogencarbonate + L-glutamine + 2 ATP + H2O = carbamoyl phosphate + L-glutamate + 2 ADP + phosphate + 2 H(+) [RHEA:18633]
  L-glutamine + H2O = L-glutamate + NH4(+) [RHEA:15889]
  Function: Small subunit of the glutamine-dependent carbamoyl phosphate synthetase (CPSase). CPSase catalyzes the formation of carbamoyl phosphate from the ammonia moiety of glutamine, carbonate, and phosphate donated by ATP, constituting the first step of 2 biosynthetic pathways, one leading to arginine and/or urea and the other to pyrimidine nucleotides. The small subunit (glutamine amidotransferase) binds and cleaves glutamine to supply the large subunit with the substrate ammonia.
  Evidence for the pathway: by sequence model
Step 2 of 3: Aspartate carbamoyltransferase catalytic subunit, gene pyrB (Oant_3666), UniProt A6X568, EC 2.1.3.2
  carbamoyl phosphate + L-aspartate = N-carbamoyl-L-aspartate + phosphate + H(+) [RHEA:20013]
  Function: Catalyzes the condensation of carbamoyl phosphate and aspartate to form carbamoyl aspartate and inorganic phosphate, the committed step in the de novo pyrimidine nucleotide biosynthesis pathway.
  Evidence for the pathway: by sequence model

Sub-pathway: orotate from (S)-dihydroorotate (quinone route)
Step 1 of 1: Dihydroorotate dehydrogenase (quinone), gene pyrD (Oant_0404), UniProt A6WVY1, EC 1.3.5.2
  (S)-dihydroorotate + a quinone = orotate + a quinol [RHEA:30187]
  Cofactors: FMN
  Location: Cell membrane; Peripheral membrane protein
  Function: Catalyzes the conversion of dihydroorotate to orotate with quinone as electron acceptor.
  Evidence for the pathway: by sequence model

Sub-pathway: UMP from orotate
Step 1 of 2: Orotate phosphoribosyltransferase, gene pyrE (Oant_2635), UniProt A6X294, EC 2.4.2.10
  orotidine 5'-phosphate + diphosphate = orotate + 5-phospho-alpha-D-ribose 1-diphosphate [RHEA:10380]
  Cofactors: Mg(2+)
  Function: Catalyzes the transfer of a ribosyl phosphate group from 5-phosphoribose 1-diphosphate to orotate, leading to the formation of orotidine monophosphate (OMP).
  Evidence for the pathway: by sequence model
